Triglycerides
Mesocricetus auratus, Comparative Toxicogenomics Database, MeSH D014280

Effects on cell and tissue processes:
- [[Butter co-treated with Cholesterol, Dietary] affects lipid homeostasis] which results in increased abundance of Triglycerides, in Plasma (PMID 15735083)
- [Butter results in decreased lipid homeostasis] which results in increased abundance of Triglycerides, in Serum (PMID 16631440)
- [[Coconut Oil co-treated with Cholesterol, Dietary] affects lipid homeostasis] which results in increased abundance of Triglycerides, in Plasma (PMID 15735083)
- [[Margarine co-treated with Cholesterol, Dietary] affects lipid homeostasis] which results in decreased abundance of Triglycerides, in Plasma (PMID 15735083)
- [[Rapeseed Oil co-treated with Cholesterol, Dietary] affects lipid homeostasis] which results in decreased abundance of Triglycerides, in Plasma (PMID 15735083)
- [[Soybean Oil co-treated with Cholesterol, Dietary] affects lipid homeostasis] which results in decreased abundance of Triglycerides, in Plasma (PMID 15735083)
- [Cholesterol, Dietary affects regulation of triglyceride metabolic process] which results in increased abundance of Triglycerides, in Feces (PMID 26070415)
- Pectins promotes the reaction [[Cholesterol, Dietary affects regulation of triglyceride metabolic process] which results in increased abundance of Triglycerides] (PMID 26070415)
- Bile Acids and Salts analog inhibits the reaction [[Dietary Fats results in decreased triglyceride homeostasis] which results in increased abundance of Triglycerides], in Liver (PMID 32738331)
- Bile Acids and Salts analog inhibits the reaction [[Dietary Fats results in decreased triglyceride homeostasis] which results in increased abundance of Triglycerides], in Serum (PMID 32738331)
- [[Coconut Oil co-treated with Cholesterol, Dietary co-treated with Cholic Acid] results in decreased triglyceride homeostasis] which results in increased abundance of Triglycerides, in Plasma (PMID 25218494, 25381951, 26004525)
- [[Coconut Oil co-treated with Cholesterol, Dietary co-treated with Cholic Acid] results in decreased triglyceride homeostasis] which results in increased abundance of Triglycerides, in Liver (PMID 25218494)
- [[Coconut Oil co-treated with Cholesterol, Dietary co-treated with Cholic Acid] results in decreased triglyceride homeostasis] which results in increased abundance of Triglycerides, in Heart (PMID 25218494)
- [[Coconut Oil co-treated with Cholesterol, Dietary co-treated with Cholic Acid] results in decreased triglyceride homeostasis] which results in increased abundance of Triglycerides, in Aorta (PMID 25218494)
- [Dietary Fats results in decreased triglyceride homeostasis] which results in increased abundance of Triglycerides, in Liver (PMID 32738331)
- [Dietary Fats results in decreased triglyceride homeostasis] which results in increased abundance of Triglycerides, in Serum (PMID 32738331)
- geraniol inhibits the reaction [[[Coconut Oil co-treated with Cholesterol, Dietary co-treated with Cholic Acid] results in decreased triglyceride homeostasis] which results in increased abundance of Triglycerides], in Plasma (PMID 25218494, 25381951, 26004525)
- geraniol inhibits the reaction [[[Coconut Oil co-treated with Cholesterol, Dietary co-treated with Cholic Acid] results in decreased triglyceride homeostasis] which results in increased abundance of Triglycerides], in Liver (PMID 25218494)
- geraniol inhibits the reaction [[[Coconut Oil co-treated with Cholesterol, Dietary co-treated with Cholic Acid] results in decreased triglyceride homeostasis] which results in increased abundance of Triglycerides], in Heart (PMID 25218494)
- geraniol inhibits the reaction [[[Coconut Oil co-treated with Cholesterol, Dietary co-treated with Cholic Acid] results in decreased triglyceride homeostasis] which results in increased abundance of Triglycerides], in Aorta (PMID 25218494)
- obeticholic acid inhibits the reaction [[Dietary Fats results in decreased triglyceride homeostasis] which results in increased abundance of Triglycerides], in Liver (PMID 32738331)
- obeticholic acid inhibits the reaction [[Dietary Fats results in decreased triglyceride homeostasis] which results in increased abundance of Triglycerides], in Serum (PMID 32738331)
- [[Cholesterol, Dietary co-treated with Dietary Fats] affects triglyceride metabolic process] which results in increased abundance of Triglycerides, in Plasma (PMID 20974698)
- [[Cholesterol, Dietary co-treated with Dietary Fats] affects triglyceride metabolic process] which results in increased abundance of Triglycerides, in Liver (PMID 20974698)
- [Dietary Fats affects triglyceride metabolic process] which results in increased abundance of Triglycerides, in Serum (PMID 37459939)
- [Dietary Fats affects triglyceride metabolic process] which results in increased abundance of Triglycerides, in Testis (PMID 37459939)
- diethyl 2-((3-dimethylcarbamoyl-4-((4'-trifluoromethylbiphenyl-2-carbonyl)amino)phenyl)acetyloxymethyl)-2-phenylmalonate inhibits the reaction [[[Cholesterol, Dietary co-treated with Dietary Fats] affects triglyceride metabolic process] which results in increased abundance of Triglycerides], in Liver (PMID 20974698)
- [[lard co-treated with Cholesterol, Dietary] affects triglyceride metabolic process] which results in increased secretion of Triglycerides, in Serum (PMID 23691094)
- LDLR protein affects the reaction [[Dietary Fats affects triglyceride metabolic process] which results in increased abundance of Triglycerides], in Serum (PMID 37459939)
- LDLR protein affects the reaction [[Dietary Fats affects triglyceride metabolic process] which results in increased abundance of Triglycerides], in Testis (PMID 37459939)
- nuciferine inhibits the reaction [[[lard co-treated with Cholesterol, Dietary] affects triglyceride metabolic process] which results in increased secretion of Triglycerides], in Serum (PMID 23691094)
